A KEGG ortholog group

Functional classification
* KEGG Orthology (KO) > Brite Hierarchies > Protein families: genetic information processing > Ubiquitin system
* Enzymes > 2. Transferases > 2.3  Acyltransferases > 2.3.2  Aminoacyltransferases > 2.3.2.27  RING-type E3 ubiquitin transferase
* Ubiquitin system > Ubiquitin ligases (E3) > Single Ring-finger type E3 > March proteins

Name of this ortholog: E3 ubiquitin-protein ligase MARCH1/8
KEGG ortholog K10656
Symbol: MARCH1_8
EC: 2.3.2.27

Genes in model organisms
* Homo sapiens (human): MARCHF8, MARCHF1
* Mus musculus (house mouse): Marchf8, Marchf1
* Drosophila melanogaster (fruit fly): CG4080
* Rattus norvegicus (rat): Marchf8, Marchf1
* Danio rerio (zebrafish): marchf8, marchf1

References
* Thibodeau J et al. Interleukin-10-induced MARCH1 mediates intracellular sequestration of MHC class II in monocytes. Eur J Immunol 38:1225-30 (2008) doi:10.1002/eji.200737902
